Organism: Orientia tsutsugamushi (strain Ikeda) (Rickettsia tsutsugamushi)

Member: Lipoprotein signal peptidase, gene lspA (OTT_0171), UniProt B3CS08, EC 3.4.23.36
  Release of signal peptides from bacterial membrane prolipoproteins. Hydrolyzes -Xaa-Yaa-Zaa-|-(S,diacylglyceryl)Cys-, in which Xaa is hydrophobic (preferably Leu), and Yaa (Ala or Ser) and Zaa (Gly or Ala) have small, neutral side chains.
  Location: Cell inner membrane; Multi-pass membrane protein
  Function: This protein specifically catalyzes the removal of signal peptides from prolipoproteins.
  Evidence for the pathway: by sequence model

Pathway: lipoprotein biosynthesis (signal peptide cleavage) (protein modification) in Orientia tsutsugamushi (strain Ikeda) (Rickettsia tsutsugamushi).
